Left side:
- 2,4-dinitrotoluene: CHEBI:920; formula C7H6N2O4, charge 0; SMILES Cc1ccc([N+](=O)[O-])cc1[N+](=O)[O-]
- 2 x NADPH [NADPH(4−)]: CHEBI:57783; formula C21H26N7O17P3, charge -4; SMILES NC(=O)C1=CN([C@@H]2O[C@H](COP(=O)([O-])OP(=O)([O-])OC[C@H]3O[C@@H](n4cnc5c(N)ncnc54)[C@H](OP(=O)([O-])[O-])[C@@H]3O)[C@@H](O)[C@H]2O)C=CC1
- 2 x H(+) [hydron]: CHEBI:15378; formula H, charge 1; SMILES [H+]
Right side:
- 4-hydroxylamino-2-nitrotoluene: CHEBI:231447; formula C7H8N2O3, charge 0; SMILES Cc1ccc(NO)cc1[N+](=O)[O-]
- H2O [water]: CHEBI:15377; formula H2O, charge 0; SMILES O
- 2 x NADP(+) [NADP(3−)]: CHEBI:58349; formula C21H25N7O17P3, charge -3; SMILES NC(=O)c1ccc[n+]([C@@H]2O[C@H](COP(=O)([O-])OP(=O)([O-])OC[C@H]3O[C@@H](n4cnc5c(N)ncnc54)[C@H](OP(=O)([O-])[O-])[C@@H]3O)[C@@H](O)[C@H]2O)c1
Reaction SMILES (left to right): CC1=CC=C([N+](=O)[O-])C=C1[N+](=O)[O-].NC(=O)C1=CN([C@@H]2O[C@H](COP(=O)([O-])OP(=O)([O-])OC[C@H]3O[C@@H](N4C=NC5=C4N=CN=C5N)[C@H](OP(=O)([O-])[O-])[C@@H]3O)[C@@H](O)[C@H]2O)C=CC1.NC(=O)C1=CN([C@@H]2O[C@H](COP(=O)([O-])OP(=O)([O-])OC[C@H]3O[C@@H](N4C=NC5=C4N=CN=C5N)[C@H](OP(=O)([O-])[O-])[C@@H]3O)[C@@H](O)[C@H]2O)C=CC1.[H+].[H+]>>CC1=CC=C(NO)C=C1[N+](=O)[O-].NC(=O)C1=CC=C[N+]([C@@H]2O[C@H](COP(=O)([O-])OP(=O)([O-])OC[C@H]3O[C@@H](N4C=NC5=C4N=CN=C5N)[C@H](OP(=O)([O-])[O-])[C@@H]3O)[C@@H](O)[C@H]2O)=C1.NC(=O)C1=CC=C[N+]([C@@H]2O[C@H](COP(=O)([O-])OP(=O)([O-])OC[C@H]3O[C@@H](N4C=NC5=C4N=CN=C5N)[C@H](OP(=O)([O-])[O-])[C@@H]3O)[C@@H](O)[C@H]2O)=C1.[H]O[H]
Status: approved, chemically balanced.

Literature: PMID:16011758

These participants make up RHEA:80191: 2,4-dinitrotoluene + 2 NADPH + 2 H(+) = 4-hydroxylamino-2-nitrotoluene + 2 NADP(+) + H2O
